Organism: Homo sapiens
Source: UniProt keyword, keyword

Members (10515):
GIPC1, GIPR, GIT1, GIT2, GJA9, GJD3, GK, GK5, GKAP1, GLB1, GLB1L, GLB1L3, GLDN, GLE1, GLG1, GLI1, GLI2, GLIPR1, GLIPR1L1, GLIPR1L2, GLIS3, GLMN, GLMP, GLO1, GLOD4, GLRA1, GLRA2, GLRA3, GLRB, GLRX2, GLS, GLS2, GLT1D1, GLT8D1, GLUD1, GLYAT, GLYATL1, GLYCAM1, GLYCTK, GLYR1, GMDS, GMEB1, GMIP, GMPPA, GMPPB, GMPR2, GMPS, GNA13, GNAI1, GNAI2
GNAL, GNAO1, GNAS, GNB1, GNB1L, GNB2, GNB3, GNB5, GNE, GNL1, GNL3, GNLY, GNPAT, GNPDA1, GNPDA2, GNPTAB, GNRH2, GNRHR, GNS, GOLGA2, GOLGA2P5, GOLGA3, GOLGA4, GOLGA5, GOLGA6L2, GOLGA6L9, GOLGA7, GOLGA8A, GOLGA8B, GOLGA8F, GOLGA8G, GOLGA8M, GOLGA8O, GOLGA8R, GOLGB1, GOLM2, GOLPH3L, GON4L, GOPC, GORAB, GORASP1, GORASP2, GOSR1, GOSR2, GOT1, GOT2, GP1BB, GP2, GP6, GPAA1
GPALPP1, GPAT2, GPATCH11, GPATCH2, GPATCH2L, GPATCH4, GPATCH8, GPBP1, GPC1, GPC3, GPC4, GPD1, GPD2, GPHN, GPI, GPLD1, GPM6A, GPM6B, GPN1, GPN3, GPNMB, GPR107, GPR132, GPR137, GPR156, GPR161, GPR162, GPR17, GPR176, GPR35, GPR6, GPR83, GPR89A, GPRC5B, GPRC5C, GPRC5D, GPRC6A, GPRIN1, GPS1, GPS2, GPSM1, GPT2, GPX1, GPX5, GRAMD1A, GRAMD1B, GRAMD1C, GRAMD2B, GRAMD4, GRAP2
GRAPL, GRB10, GRB14, GRB2, GRB7, GREB1, GREB1L, GREM1, GRHL1, GRHL2, GRHL3, GRHPR, GRIA1, GRIA2, GRIA3, GRIA4, GRID1, GRID2, GRIK1, GRIK2, GRIK3, GRIK5, GRIN1, GRIN2A, GRIP1, GRIP2, GRIPAP1, GRK4, GRK6, GRM1, GRM3, GRM4, GRM5, GRM7, GRM8, GRN, GRP, GRPEL2, GRSF1, GRTP1, GSAP, GSDMB, GSDME, GSE1, GSG1, GSG1L, GSK3B, GSN, GSPT1, GSR
GSS, GSTA4, GSTCD, GSTK1, GSTM1, GSTM2, GSTM4, GSTO1, GSTO2, GSTT1, GSTZ1, GTDC1, GTF2A1L, GTF2H1, GTF2H2, GTF2H3, GTF2H4, GTF2I, GTF2IRD1, GTF2IRD2, GTF2IRD2B, GTF3A, GTF3C1, GTF3C2, GTF3C3, GTF3C5, GTPBP10, GTPBP2, GTPBP3, GTPBP4, GTPBP8, GTSF1L, GUCA1C, GUCD1, GUCY1A1, GUCY1A2, GUCY1B1, GUK1, GULP1, GUSB, GVQW3, GXYLT1, GYG1, GYG2, GYPA, GYPB, GYPC, GYS1, GZF1, GZMH
H1-0, H1-8, H2AJ, H2AZ2, H2BC18, H6PD, HAAO, HABP2, HABP4, HACD1, HACD3, HACE1, HACL1, HADH, HADHA, HADHB, HAGH, HAGHL, HAL, HAND2, HAO2, HAP1, HAPSTR1, HARS1, HARS2, HAS3, HASPIN, HAT1, HAUS1, HAUS2, HAUS3, HAUS4, HAUS5, HAUS6, HAUS7, HAUS8, HAVCR2, HAX1, HBP1, HBS1L, HCFC1, HCFC1R1, HCFC2, HCK, HCLS1, HCST, HDAC10, HDAC11, HDAC2, HDAC3
HDAC4, HDAC5, HDAC6, HDAC7, HDAC8, HDAC9, HDC, HDDC2, HDDC3, HDGF, HDGFL2, HDHD2, HDHD5, HDLBP, HDX, HEATR3, HEATR5A, HEATR5B, HEATR9, HEBP2, HECTD2, HECTD3, HECTD4, HECW1, HECW2, HEG1, HELB, HELLS, HELQ, HELT, HELZ, HELZ2, HEMK2, HEPACAM, HEPACAM2, HEPH, HERC3, HERC4, HERC6, HERPUD1, HES2, HES6, HES7, HEXA, HEXD, HEY1, HFE, HFM1, HGF, HGS
HHAT, HHIP, HHIPL1, HHLA1, HHLA2, HIBCH, HIC1, HIC2, HID1, HIF1A, HIF3A, HIGD1A, HINFP, HIP1, HIP1R, HIPK1, HIPK2, HIPK3, HIRA, HIRIP3, HIVEP1, HIVEP3, HJURP, HJV, HK1, HKDC1, HLA-A, HLA-C, HLA-DQB2, HLA-F, HLA-G, HLCS, HLF, HM13, HMBOX1, HMBS, HMCN1, HMCN2, HMG20A, HMG20B, HMGA1, HMGA2, HMGCL, HMGCLL1, HMGCR, HMGCS2, HMGN2P46, HMGN3, HMMR, HMOX2
HMSD, HNF1A, HNF1B, HNF4A, HNF4G, HNMT, HNRNPA1, HNRNPA2B1, HNRNPA3, HNRNPAB, HNRNPC, HNRNPD, HNRNPDL, HNRNPH3, HNRNPK, HNRNPL, HNRNPLL, HNRNPM, HNRNPR, HNRNPU, HNRNPUL1, HOATZ, HOGA1, HOMER1, HOMER2, HOMER3, HOMEZ, HOOK1, HOOK2, HOPX, HORMAD1, HOXA1, HOXA10, HOXB1, HOXB3, HOXB6, HOXC6, HOXD12, HOXD8, HP, HP1BP3, HPD, HPGD, HPR, HPS1, HPS3, HPS4, HPS5, HPSE, HPSE2
HR, HRAS, HRH2, HRH3, HRH4, HROB, HS2ST1, HS6ST1, HS6ST2, HSD11B1L, HSD17B10, HSD17B12, HSD17B13, HSD17B3, HSD17B4, HSD17B7, HSD3B2, HSD3B7, HSDL1, HSDL2, HSF1, HSF2, HSF2BP, HSF4, HSF5, HSFY2, HSH2D, HSP90AA1, HSPA1A, HSPA4, HSPA8, HSPB7, HSPBAP1, HSPBP1, HSPD1, HSPH1, HTATIP2, HTR2A, HTR2C, HTR3A, HTR3B, HTR3D, HTR3E, HTR4, HTR7, HTRA2, HTRA3, HUS1, HUWE1, HVCN1
HYAL1, HYAL3, HYCC1, HYDIN, HYI, HYKK, HYOU1, HYPK, IAH1, IBTK, ICA1, ICA1L, ICAM4, ICE2, ICOS, ICOSLG, ID1, IDE, IDH2, IDH3A, IDH3B, IDH3G, IDI1, IDNK, IDO2, IDS, IDUA, IER5L, IFFO1, IFI16, IFI27, IFI35, IFI44, IFI44L, IFI6, IFIH1, IFIT1, IFIT5, IFNAR1, IFNAR2, IFNGR1, IFNL4, IFNLR1, IFRD1, IFT122, IFT140, IFT172, IFT20, IFT22, IFT27
IFT43, IFT46, IFT56, IFT74, IFT80, IFT81, IFT88, IFTAP, IGDCC4, IGF1, IGF2, IGF2BP1, IGF2BP2, IGF2BP3, IGFALS, IGFBP3, IGFBP4, IGFBP7, IGFL2, IGFLR1, IGFN1, IGHA1, IGHA2, IGHD, IGHE, IGHG1, IGHG2, IGHG3, IGHG4, IGHM, IGLL1, IGLL5, IGSF1, IGSF10, IGSF11, IGSF22, IGSF3, IGSF8, IGSF9, IGSF9B, IHO1, IKBIP, IKBKB, IKBKE, IKBKG, IKZF1, IKZF2, IKZF3, IKZF4, IL11
IL11RA, IL12RB1, IL12RB2, IL13RA1, IL15, IL15RA, IL16, IL17RA, IL17RB, IL17RC, IL17RD, IL17RE, IL17REL, IL18, IL18BP, IL18RAP, IL19, IL1F10, IL1R2, IL1RAP, IL1RAPL1, IL1RL1, IL1RL2, IL1RN, IL20, IL20RA, IL20RB, IL21, IL22RA2, IL23R, IL24, IL25, IL2RG, IL31RA, IL32, IL33, IL34, IL36B, IL36G, IL37, IL3RA, IL4, IL4I1, IL4R, IL5, IL5RA, IL6R, IL6ST, IL7, IL7R
IL9R, ILDR1, ILF3, ILK, ILRUN, IMMP2L, IMMT, IMPA1, IMPA2, IMPACT, IMPDH1, IMPG1, IMUP, INAVA, INCA1, INCENP, INF2, ING1, ING2, ING3, ING4, ING5, INIP, INMT, INO80C, INO80E, INPP4A, INPP4B, INPP5B, INPP5D, INPP5E, INPP5F, INPP5J, INPP5K, INPPL1, INS, INS-IGF2, INSC, INSIG1, INSL3, INSR, INSYN2A, INTS11, INTS13, INTS14, INTS15, INTS3, INTS4, INTS6, INTS6L
INTS7, INTS8, INTS9, INTU, INVS, IP6K1, IP6K2, IPCEF1, IPO11, IPO4, IPO5, IPO8, IPP, IQCA1, IQCB1, IQCC, IQCD, IQCE, IQCF1, IQCG, IQCH, IQCJ, IQCJ-SCHIP1, IQCK, IQCN, IQGAP2, IQSEC1, IQSEC2, IQSEC3, IQUB, IRAG1, IRAG2, IRAK1, IRAK3, IRAK4, IREB2, IRF2, IRF2BP2, IRF3, IRF4, IRF5, IRF6, IRF7, IRGM, IRX2-DT, IRX4, IRX5, ISCA1, ISCA2, ISCU
ISG20, ISM2, ISOC2, IST1, ISY1, ISYNA1, ITCH, ITFG2, ITGA10, ITGA11, ITGA2B, ITGA3, ITGA4, ITGA6, ITGA7, ITGAL, ITGAM, ITGAV, ITGB1, ITGB1BP1, ITGB1BP2, ITGB3, ITGB3BP, ITGB4, ITGB6, ITGB7, ITGB8, ITGBL1, ITIH1, ITIH3, ITIH4, ITIH5, ITLN2, ITM2A, ITM2B, ITM2C, ITPA, ITPK1, ITPKB, ITPR1, ITPR2, ITPRID1, ITPRID2, ITPRIPL1, ITSN1, ITSN2, IVD, IWS1, IYD, IZUMO1
IZUMO1R, IZUMO2, IZUMO4, JADE1, JADE2, JAG1, JAG2, JAK3, JAKMIP1, JAKMIP2, JAM2, JAM3, JAML, JARID2, JAZF1, JDP2, JHY, JKAMP, JMJD1C, JMJD4, JMJD6, JMJD8, JMY, JOSD2, JPH2, JPH3, JPT1, JPT2, JRK, JTB, KALRN, KANK2, KANK3, KANK4, KANSL1, KANSL1L, KANSL2, KANSL3, KARS1, KAT14, KAT2A, KAT5, KAT6B, KAT7, KAT8, KATNA1, KATNAL2, KAZALD1, KAZN, KBTBD12
KBTBD4, KBTBD8, KCNA2, KCNA5, KCNAB1, KCNAB2, KCNC1, KCNC2, KCNC4, KCND1, KCND3, KCNG1, KCNG3, KCNG4, KCNH1, KCNH2, KCNH5, KCNH6, KCNH7, KCNH8, KCNIP1, KCNIP2, KCNIP3, KCNIP4, KCNJ1, KCNJ11, KCNJ13, KCNJ3, KCNK10, KCNK16, KCNK17, KCNK2, KCNK4, KCNK6, KCNK7, KCNMA1, KCNMB1, KCNMB3, KCNN1, KCNN2, KCNN3, KCNQ1, KCNQ2, KCNQ3, KCNQ4, KCNQ5, KCNRG, KCNT1, KCNT2, KCP
KCTD10, KCTD14, KCTD15, KCTD17, KCTD18, KCTD20, KCTD3, KCTD7, KDELR1, KDELR2, KDELR3, KDM1A, KDM1B, KDM2A, KDM2B, KDM3B, KDM4A, KDM4B, KDM4C, KDM5A, KDM5B, KDM5C, KDM5D, KDM6B, KDM7A, KDM8, KDR, KDSR, KHDC1, KHDC4, KHDRBS1, KHDRBS3, KHK, KIAA0319, KIAA0319L, KIAA0408, KIAA0513, KIAA0586, KIAA0753, KIAA0825, KIAA0930, KIAA1191, KIAA1217, KIAA1328, KIAA1549, KIAA1549L, KIAA1586, KIAA1614, KIAA1671, KIAA1958
KIAA2012, KIAA2013, KIDINS220, KIF13A, KIF13B, KIF15, KIF16B, KIF17, KIF18B, KIF19, KIF1A, KIF1B, KIF20A, KIF20B, KIF21A, KIF21B, KIF22, KIF23, KIF24, KIF25, KIF25-AS1, KIF26B, KIF27, KIF2A, KIF2C, KIF3B, KIF4A, KIF5C, KIF6, KIF9, KIFAP3, KIFC2, KIFC3, KIN, KIR2DL1, KIR2DL3, KIR2DL4, KIR3DL1, KIR3DL2, KIRREL1, KIRREL2, KIRREL3, KIT, KITLG, KIZ, KL, KLC1, KLC2, KLC3, KLC4
KLF10, KLF11, KLF12, KLF3, KLF4, KLF5, KLF6, KLF7, KLF8, KLHDC10, KLHDC2, KLHDC4, KLHDC9, KLHL12, KLHL13, KLHL14, KLHL18, KLHL2, KLHL20, KLHL21, KLHL22, KLHL24, KLHL28, KLHL29, KLHL3, KLHL32, KLHL35, KLHL36, KLHL4, KLHL40, KLHL41, KLHL5, KLHL7, KLHL8, KLK1, KLK11, KLK12, KLK13, KLK15, KLK2, KLK3, KLK4, KLK6, KLK7, KLK8, KLK9, KLRC1, KLRC3, KLRD1, KLRF1
KLRG1, KLRG2, KLRK1, KMO, KMT2A, KMT2C, KMT2D, KMT2E, KMT5A, KMT5B, KMT5C, KNCN, KNDC1, KNG1, KNL1, KNSTRN, KNTC1, KPNB1, KPTN, KRAS, KRBA1, KRBOX1, KRBOX4, KRBOX5, KREMEN1, KREMEN2, KRIT1, KRR1, KRT10-AS1, KRT13, KRT15, KRT222, KRT23, KRT36, KRT72, KRT73, KRT78, KRT8, KRT80, KRTAP10-2, KRTAP10-9, KRTAP9-9, KRTCAP3, KRTDAP, KSR1, KSR2, KTN1, KY, KYAT1, KYAT3
KYNU, L1CAM, L2HGDH, L3MBTL1, L3MBTL2, L3MBTL3, L3MBTL4, LACTB, LAG3, LAIR1, LAIR2, LAMA3, LAMA4, LAMA5, LAMB4, LAMC2, LAMP1, LAMP2, LAMP5, LAMTOR2, LAMTOR3, LANCL3, LAPTM4B, LARGE1, LARP1, LARP1B, LARP4, LARP6, LARP7, LARS1, LAS1L, LAS2, LASP1, LAT, LAT2, LATS1, LAX1, LAYN, LBHD1, LBX2, LCK, LCLAT1, LCMT1, LCN10, LCN2, LCN8, LCN9, LCOR, LCORL, LCP1
LCTL, LDAF1, LDAH, LDB1, LDB2, LDB3, LDHA, LDHD, LDLR, LDLRAD1, LDLRAD3, LDLRAD4, LEF1, LEFTY2, LEMD1, LEMD2, LENG8, LEO1, LEPR, LEPROTL1, LETM1, LETM2, LETMD1, LFNG, LGALS12, LGALS14, LGALS8, LGALS9, LGALS9B, LGI1, LGI3, LGI4, LGMN, LGR4, LGR5, LGR6, LGSN, LHCGR, LHFPL1, LHPP, LHX3, LHX6, LHX8, LHX9, LIAS, LIAT1, LIF, LIFR, LIG1, LIG3
LILRA1, LILRA2, LILRA3, LILRA4, LILRA5, LILRA6, LILRB1, LILRB2, LILRB3, LILRB4, LILRB5, LIM2, LIMA1, LIMCH1, LIME1, LIMK1, LIMK2, LIMS1, LIMS2, LIMS3, LIN28B, LIN54, LIN7B, LIN9, LINC00303, LINC00305, LINC00469, LINC00470, LINC01546, LINC01547, LINC01619, LINC02901, LINC03040, LINC03041, LINC03042, LINGO1, LINS1, LIPA, LIPE, LIPF, LIPG, LIPI, LIPM, LITAF, LKAAEAR1, LLCFC1, LLGL2, LMAN1L, LMAN2L, LMBR1
LMBR1L, LMBRD1, LMCD1, LMF1, LMF2, LMLN, LMNA, LMNTD1, LMO1, LMO2, LMO3, LMO7, LMOD1, LMOD2, LMOD3, LMX1A, LMX1B, LNPEP, LNPK, LNX1, LONP1, LONP2, LONRF1, LONRF2, LONRF3, LOXHD1, LOXL3, LPAR1, LPCAT2, LPCAT3, LPIN1, LPIN3, LPO, LPXN, LRATD1, LRBA, LRCH1, LRCH2, LRCH3, LRIF1, LRIG1, LRIG3, LRIT2, LRIT3, LRP1, LRP10, LRP11, LRP12, LRP2BP, LRP5L
LRP8, LRR1, LRRC1, LRRC15, LRRC17, LRRC18, LRRC20, LRRC23, LRRC26, LRRC27, LRRC28, LRRC31, LRRC34, LRRC36, LRRC37B, LRRC39, LRRC41, LRRC43, LRRC49, LRRC51, LRRC69, LRRC7, LRRC71, LRRC74A, LRRC74B, LRRC75A, LRRC75B, LRRC9, LRRCC1, LRRD1, LRRFIP1, LRRFIP2, LRRIQ1, LRRIQ3, LRRK1, LRRTM3, LRRTM4, LRSAM1, LRTM1, LSM12, LSM14A, LSM14B, LSM5, LSMEM1, LSP1, LSR, LSS, LST1, LTA4H, LTB
LTBP1, LTBP3, LTBP4, LTBR, LTK, LTN1, LUC7L, LUC7L2, LUC7L3, LUZP1, LUZP2, LUZP4, LVRN, LY6G5B, LY6G5C, LY6G6F, LY6H, LY6K, LY75, LY9, LY96, LYG2, LYN, LYNX1, LYPD1, LYPD4, LYPD5, LYPD6, LYPD6B, LYPLA1, LYPLAL1, LYSET, LYSMD1, LYSMD2, LYSMD3, LYSMD4, LYST, LYZL1, LYZL2, LZIC, LZTFL1, LZTS1, LZTS3, M1AP, MAB21L4, MACF1, MACO1, MACROD2, MACROH2A1, MAD1L1
MAD2L1, MAD2L1BP, MADCAM1, MADD, MAEA, MAEL, MAF, MAFF, MAG, MAGEA11, MAGEC1, MAGEC3, MAGED1, MAGED2, MAGED4, MAGI1, MAGI2, MAGI3, MAGIX, MAGOH, MAGT1, MAJIN, MAK, MAL, MALT1, MAMDC2, MAMDC4, MAMLD1, MAMSTR, MAN1A1, MAN2A2, MAN2B1, MAN2B2, MAN2C1, MANEAL, MANSC1, MAOA, MAOB, MAP1A, MAP1LC3A, MAP1S, MAP2, MAP2K1, MAP2K3, MAP2K4, MAP2K5, MAP2K6, MAP2K7, MAP3K11, MAP3K12
MAP3K13, MAP3K15, MAP3K19, MAP3K20, MAP3K21, MAP3K3, MAP3K4, MAP3K5, MAP3K6, MAP3K7, MAP3K7CL, MAP3K9, MAP4, MAP4K1, MAP4K2, MAP4K3, MAP4K4, MAP6, MAP7, MAP7D1, MAP7D2, MAP7D3, MAP9, MAPDA, MAPK1, MAPK10, MAPK11, MAPK12, MAPK13, MAPK14, MAPK15, MAPK3, MAPK7, MAPK8, MAPK8IP2, MAPK8IP3, MAPK9, MAPKAP1, MAPKAPK2, MAPKAPK5, MAPKBP1, MAPRE2, MAPRE3, MAPT, MARCHF1, MARCHF11, MARCHF2, MARCHF3, MARCHF6, MARCHF7
MARCHF8, MARCHF9, MARCO, MARF1, MARK1, MARK2, MARK3, MARK4, MARS1, MARVELD2, MARVELD3, MASP1, MASP2, MAST2, MAST4, MASTL, MAT2A, MAT2B, MATCAP1, MATCAP2, MATK, MATN2, MATN3, MATN4, MATR3, MAU2, MAVS, MAX, MAZ, MBD1, MBD2, MBD3, MBD4, MBD5, MBIP, MBLAC2, MBNL1, MBNL2, MBNL3, MBOAT1, MBOAT4, MBOAT7, MBP, MBTD1, MCAM, MCAT, MCC, MCCC2, MCF2, MCF2L
MCF2L2, MCFD2, MCL1, MCM10, MCM3, MCM7, MCM8, MCM9, MCMBP, MCMDC2, MCOLN2, MCOLN3, MCPH1, MCRIP2, MCRS1, MCTP1, MCTP2, MCTS1, MCU, MCUR1, MDC1, MDFIC2, MDGA1, MDGA2, MDH1, MDH1B, MDH2, MDK, MDM1, MDM2, MDM4, MDP1, ME1, ME2, ME3, MEAF6, MECOM, MECP2, MECR, MED1, MED12, MED12L, MED15, MED16, MED17, MED19, MED20, MED22, MED23, MED24
MED25, MED26, MED27, MED29, MED30, MED4, MED6, MED8, MEDAG, MEF2A, MEF2B, MEF2C, MEF2D, MEFV, MEGF10, MEGF11, MEGF6, MEGF8, MEI1, MEIOB, MEIOC, MEIS1, MEIS2, MEIS3, MELK, MELTF, MEMO1, MEN1, MENT, MEOX1, MEPCE, MEPE, MESD, MEST, MET, METAP2, METRNL, METTL1, METTL13, METTL15, METTL16, METTL17, METTL21A, METTL22, METTL23, METTL25B, METTL26, METTL2A, METTL2B, METTL3
METTL6, METTL8, METTL9, MEX3B, MEX3D, MFAP2, MFAP3, MFAP3L, MFAP4, MFAP5, MFF, MFGE8, MFI, MFN1, MFN2, MFNG, MFRP, MFSD1, MFSD11, MFSD12, MFSD14B, MFSD2A, MFSD4A, MFSD5, MFSD8, MGA, MGAM, MGAM2, MGAT4A, MGAT4B, MGAT4C, MGAT5B, MGLL, MGP, MGRN1, MGST1, MGST2, MIA, MIA2, MIA3, MIB2, MICA, MICAL1, MICAL2, MICAL3, MICALL2, MICB, MICOS10, MICU1, MID1
MID2, MIEF1, MIEF2, MIER1, MIER3, MIF4GD, MIGA1, MIGA2, MIIP, MILR1, MINDY1, MINDY2, MINDY3, MINK1, MINPP1, MIOS, MIOX, MIPOL1, MIR17HG, MIR7-3HG, MIS18BP1, MITF, MIXL1, MKI67, MKLN1, MKNK1, MKNK2, MKRN1, MKRN2, MKS1, MLC1, MLF1, MLH1, MLH3, MLIP, MLKL, MLLT10, MLLT3, MLN, MLNR, MLPH, MLST8, MLX, MLXIP, MLXIPL, MMD2, MMEL1, MMGT1, MMP16, MMP17
MMP19, MMP2, MMP23B, MMP28, MMRN1, MMS19, MMTAG2, MNAT1, MNX1, MOB1A, MOB1B, MOB2, MOB4, MOBP, MOCS1, MOG, MOGAT2, MOGAT3, MOGS, MOK, MON1A, MON1B, MON2, MORC1, MORC2, MORC4, MORF4L1, MORN1, MORN3, MORN4, MORN5, MOSMO, MOSPD1, MOSPD2, MOSPD3, MOV10, MOV10L1, MOXD1, MPDU1, MPDZ, MPEG1, MPG, MPHOSPH8, MPHOSPH9, MPI, MPIG6B, MPL, MPND, MPO, MPP1
MPP2, MPP3, MPP4, MPP7, MPPE1, MPPED1, MPPED2, MPRIP, MPST, MPV17L, MPV17L2, MPZ, MPZL1, MPZL3, MR1, MRAP, MRAS, MRC1, MRE11, MREG, MRI1, MRM1, MRNIP, MRO, MROH1, MROH2B, MROH7, MROH8, MROH9, MRPL10, MRPL11, MRPL20, MRPL21, MRPL22, MRPL30, MRPL33, MRPL35, MRPL38, MRPL39, MRPL4, MRPL43, MRPL47, MRPL48, MRPL50, MRPL52, MRPL55, MRPS11, MRPS16, MRPS18A, MRPS22
MRPS25, MRPS27, MRPS35, MRPS5, MRRF, MRS2, MRTFB, MS4A1, MS4A12, MS4A13, MS4A14, MS4A15, MS4A3, MS4A4A, MS4A4E, MS4A6A, MS4A7, MSANTD2, MSANTD3, MSH2, MSH5, MSH6, MSI2, MSL1, MSL2, MSL3, MSLN, MSMB, MSMO1, MSR1, MSRA, MSRB3, MSS51, MST1L, MST1R, MSTO1, MT1E, MT1G, MTA1, MTA2, MTA3, MTAP, MTARC1, MTARC2, MTBP, MTCH1, MTCL1, MTCL2, MTCP1, MTERF3
MTF2, MTFMT, MTFP1, MTFR1, MTFR1L, MTFR2, MTG1, MTG2, MTHFD1L, MTHFD2, MTHFD2L, MTHFR, MTHFS, MTHFSD, MTM1, MTMR1, MTMR10, MTMR11, MTMR12, MTMR14, MTMR2, MTMR3, MTMR6, MTMR7, MTMR8, MTMR9, MTNAP1, MTO1, MTPAP, MTR, MTRF1, MTRF1L, MTRFR, MTRR, MTSS1, MTSS2, MTTP, MTURN, MTUS1, MTUS2, MTX1, MTX2, MTX3, MUC1, MUC12, MUC15, MUC17, MUC19, MUC20, MUC21
MUC3A, MUC4, MUCL3, MUSK, MUTYH, MVB12A, MVB12B, MX1, MX2, MXD1, MXD3, MXI1, MXRA7, MXRA8, MYB, MYBBP1A, MYBL1, MYBL2, MYBPC1, MYBPC3, MYBPHL, MYC, MYCBP2, MYCL, MYD88, MYEF2, MYH10, MYH11, MYH14, MYH2, MYH7B, MYH9, MYL1, MYL5, MYL6, MYL9, MYLIP, MYLK, MYLK3, MYLK4, MYNN, MYO10, MYO15A, MYO15B, MYO16, MYO18A, MYO18B, MYO19, MYO1B, MYO1C
MYO1G, MYO1H, MYO3A, MYO3B, MYO5A, MYO5B, MYO5C, MYO6, MYO7A, MYO7B, MYO9A, MYO9B, MYOCD, MYOF, MYOM1, MYOM3, MYOT, MYOZ3, MYPN, MYRF, MYRIP, MYSM1, MYT1, MYT1L, MYZAP, MZB1, MZF1, N4BP2, N4BP2L1, N4BP2L2, NAA10, NAA15, NAA16, NAA20, NAA25, NAA30, NAA35, NAA38, NAA40, NAA50, NAA60, NAA80, NAAA, NAALAD2, NAALADL1, NAALADL2, NAB1, NAB2, NABP1, NABP2
NACA, NADK, NADK2, NADSYN1, NAE1, NAF1, NAGK, NAGPA, NAIF1, NAIP, NALCN, NANOG, NANOS3, NAP1L1, NAP1L2, NAP1L4, NAPB, NAPG, NAPRT, NARF, NARS1, NARS2, NASP, NAT10, NAT16, NAT9, NAV1, NAV2, NAV3, NAXD, NAXE, NBAS, NBEA, NBEAL1, NBEAL2, NBL1, NBPF1, NBPF11, NBPF14, NBPF26, NBPF3, NBPF6, NBPF9, NBR1, NCAM1, NCAM2, NCAPG2, NCAPH, NCAPH2, NCBP2
NCBP3, NCDN, NCEH1, NCF1, NCF2, NCF4, NCK1, NCKAP1, NCKAP1L, NCKAP5, NCKAP5L, NCKIPSD, NCLN, NCOA1, NCOA3, NCOA4, NCOA7, NCOR1, NCOR2, NCR1, NCR2, NCR3, NCS1, NCSTN, NDC1, NDE1, NDEL1, NDFIP1, NDOR1, NDRG1, NDRG2, NDRG3, NDRG4, NDST1, NDST2, NDST3, NDST4, NDUFA10, NDUFA11, NDUFA12, NDUFA13, NDUFA2, NDUFA5, NDUFAF3, NDUFAF5, NDUFAF6, NDUFAF7, NDUFB1, NDUFB10, NDUFB11
NDUFB4, NDUFB5, NDUFB6, NDUFB8, NDUFC2, NDUFC2-KCTD14, NDUFS1, NDUFS2, NDUFS3, NDUFS7, NDUFV1, NDUFV3, NEB, NEBL, NECAB1, NECAB2, NECAB3, NECAP1, NECAP2, NECTIN1, NECTIN2, NECTIN3, NECTIN4, NEDD1, NEDD4, NEDD4L, NEDD9, NEFH, NEFM, NEGR1, NEIL2, NEK1, NEK10, NEK11, NEK2, NEK3, NEK4, NEK6, NEK7, NELFA, NELFCD, NELFE, NELL1, NELL2, NEMF, NEMP1, NEMP2, NEO1, NEPRO, NET1
NETO1, NETO2, NEU3, NEU4, NEURL1, NEURL1B, NEURL4, NEXN, NF1, NF2, NFASC, NFAT5, NFATC1, NFATC2, NFATC2IP, NFATC3, NFATC4, NFE2L1, NFE2L2, NFIA, NFIB, NFIC, NFIX, NFKB1, NFKB2, NFKBIB, NFKBID, NFKBIL1, NFKBIZ, NFRKB, NFS1, NFU1, NFX1, NFXL1, NFYA, NFYC, NGDN, NGEF, NGFR, NGLY1, NGRN, NHEJ1, NHERF1, NHERF2, NHERF4, NHLRC2, NHLRC3, NHS, NHSL1, NHSL2
NHSL3, NIBAN2, NIBAN3, NICN1, NICOL1, NID1, NID2, NIF3L1, NIN, NINL, NIP7, NIPA1, NIPA2, NIPAL2, NIPAL3, NIPAL4, NIPBL, NIPSNAP2, NISCH, NIT1, NKAIN1, NKAIN2, NKAPD1, NKD2, NKIRAS2, NKRF, NKX2-1, NKX2-5, NKX3-1, NKX6-3, NLE1, NLGN1, NLGN3, NLGN4X, NLGN4Y, NLRC3, NLRC4, NLRC5, NLRP1, NLRP11, NLRP12, NLRP2, NLRP3, NLRP4, NLRP6, NLRP7, NLRP8, NLRP9, NLRX1, NMB
NME1, NME2, NME4, NME6, NME7, NME9, NMNAT2, NMNAT3, NMRK1, NMRK2, NMT1, NNAT, NOBOX, NOD1, NOL10, NOL11, NOL3, NOL4, NOL4L, NOL6, NOL7, NOL8, NOLC1, NOMO2, NONO, NOP14, NOP16, NOP2, NOP9, NOS1, NOS1AP, NOS2, NOS3, NOSTRIN, NOTCH2NLA, NOTCH2NLB, NOTCH2NLC, NOTCH4, NOVA1, NOX1, NOX4, NOX5, NOXA1, NOXO1, NOXRED1, NPAS1, NPAS3, NPAS4, NPC1, NPC1L1
NPC2, NPEPL1, NPEPPS, NPEPPSL1, NPFF, NPFFR2, NPHP1, NPHP3, NPHP4, NPHS1, NPHS2, NPIPA5, NPIPB3, NPL, NPLOC4, NPM1, NPM2, NPNT, NPR2, NPR3, NPRL2, NPSR1, NPTN, NPVF, NQO1, NR0B1, NR1H2, NR1H3, NR1H4, NR1I2, NR1I3, NR2C1, NR2C2, NR2C2AP, NR2E1, NR2E3, NR2F2, NR3C1, NR3C2, NR4A1, NR4A2, NR4A3, NR5A2, NR6A1, NRAP, NRBF2, NRBP2, NRCAM, NRDC, NREP
NRF1, NRG1, NRG2, NRG3, NRIP2, NRK, NRL, NRM, NRP1, NRP2, NRXN1, NRXN2, NRXN3, NSD1, NSD2, NSD3, NSF, NSFL1C, NSG1, NSL1, NSMAF, NSMCE4A, NSMF, NSUN2, NSUN4, NSUN5, NSUN5P1, NSUN5P2, NSUN7, NT5C, NT5C1B, NT5C2, NT5C3A, NT5C3B, NT5DC1, NT5DC2, NT5DC3, NT5DC4, NT5E, NTAQ1, NTF3, NTM, NTMT1, NTN4, NTN5, NTNG1, NTNG2, NTRK1, NTRK2, NTRK3
NUAK1, NUB1, NUBP1, NUBPL, NUCB2, NUCKS1, NUDCD1, NUDT12, NUDT13, NUDT16, NUDT16L1, NUDT18, NUDT22, NUDT4, NUDT6, NUDT7, NUDT8, NUDT9, NUFIP2, NUMA1, NUMB, NUP107, NUP153, NUP155, NUP160, NUP188, NUP210, NUP210L, NUP214, NUP35, NUP42, NUP43, NUP50, NUP54, NUP58, NUP62CL, NUP85, NUP93, NUP98, NUPR1, NUSAP1, NUTM1, NUTM2A, NUTM2B, NUTM2G, NVL, NWD1, NXF1, NXF3, NXF5
NXN, NXNL2, NXPE1, NXPE2, NXPE4, NXT2, NYAP1, NYAP2, NYNRIN, OAS1, OAS2, OASL, OAT, OAZ3, OBP2A, OBP2B, OBSCN, OBSCN-AS1, OBSL1, OC90, OCA2, OCIAD1, OCIAD2, OCLN, OCRL, ODAD1, ODAD2, ODAD3, ODAD4, ODAPH, ODF2, ODF2L, ODR4, OFCC1, OFD1, OGA, OGDH, OGDHL, OGFOD1, OGFOD2, OGFOD3, OGFR, OGG1, OGT, OIT3, OLA1, OLAH, OLFM1, OLFM3, OLFML2A
OLFML2B, OLFML3, OLR1, OMA1, OPA1, OPA3, OPALIN, OPCML, OPHN1, OPN3, OPN4, OPRK1, OPRL1, OPRM1, OPTN, ORC3, ORC4, ORC5, ORMDL3, OS9, OSBP2, OSBPL10, OSBPL1A, OSBPL2, OSBPL3, OSBPL5, OSBPL6, OSBPL7, OSBPL8, OSBPL9, OSCAR, OSCP1, OSGEPL1, OSGIN2, OSMR, OSR2, OSTC, OTOA, OTOF, OTOG, OTOP3, OTUB1, OTUB2, OTUD4, OTUD5, OTUD6B, OTUD7A, OTUD7B, OTX2, OVCH1
OVOL2, OXA1L, OXCT1, OXR1, OXSM, P2RX2, P2RX4, P2RX5, P2RX6, P2RX7, P2RY13, P3H1, P3H2, P3H3, P4HA1, P4HA2, P4HA3, P4HTM, PA2G4, PAAF1, PABIR2, PABIR3, PABPC1, PABPC1L, PABPC4, PABPN1, PABPN1L, PACC1, PACRG, PACRGL, PACS1, PACS2, PACSIN2, PADI2, PAEP, PAF1, PAFAH1B1, PAFAH1B2, PAGE5, PAICS, PAIP1, PAK1, PAK3, PAK4, PAK6, PALLD, PALM, PALM2AKAP2, PALMD, PALS1
PAM, PAMR1, PAN2, PAN3, PANK1, PANK2, PANX1, PANX2, PAOX, PAPLN, PAPOLA, PAPOLG, PAPPA2, PAPSS2, PAQR3, PAQR4, PAQR6, PARD3, PARD3B, PARD6A, PARD6B, PARD6G, PARG, PARL, PARN, PARP11, PARP14, PARP15, PARP16, PARP2, PARP3, PARP6, PARP8, PARP9, PARPBP, PARVA, PARVB, PARVG, PASD1, PASK, PATE1, PATE2, PATJ, PATL1, PATZ1, PAX1, PAX2, PAX3, PAX4, PAX5
PAX6, PAX7, PAX8, PAXBP1, PAXIP1, PAXX, PBK, PBLD, PBRM1, PBX1, PBX3, PBXIP1, PC, PCBP2, PCBP3, PCBP4, PCCA, PCCB, PCDH1, PCDH10, PCDH11X, PCDH11Y, PCDH15, PCDH17, PCDH18, PCDH19, PCDH7, PCDH8, PCDH9, PCDHA1, PCDHA10, PCDHA11, PCDHA12, PCDHA13, PCDHA2, PCDHA3, PCDHA4, PCDHA5, PCDHA6, PCDHA7, PCDHA8, PCDHA9, PCDHAC1, PCDHAC2, PCDHB11, PCDHB12, PCDHB14, PCDHGA1, PCDHGA10, PCDHGA11
PCDHGA12, PCDHGA2, PCDHGA3, PCDHGA4, PCDHGA5, PCDHGA6, PCDHGA7, PCDHGA8, PCDHGA9, PCDHGB1, PCDHGB2, PCDHGB3, PCDHGB4, PCDHGB5, PCDHGB6, PCDHGB7, PCDHGC3, PCDHGC4, PCDHGC5, PCED1A, PCGF1, PCGF3, PCGF5, PCGF6, PCID2, PCK1, PCK2, PCLAF, PCLO, PCM1, PCMT1, PCMTD1, PCMTD2, PCNP, PCNT, PCNX1, PCNX2, PCNX3, PCP2, PCSK1, PCSK2, PCSK4, PCSK5, PCSK6, PCSK9, PCTP, PCYOX1, PCYOX1L, PCYT1B, PCYT2
PDC, PDCD1LG2, PDCD2, PDCD4, PDCD5, PDCD6, PDCD6IP, PDCL, PDE10A, PDE11A, PDE12, PDE1A, PDE1B, PDE1C, PDE2A, PDE3B, PDE4A, PDE4B, PDE4C, PDE4D, PDE4DIP, PDE5A, PDE6B, PDE7A, PDE8A, PDE8B, PDE9A, PDGFA, PDGFC, PDGFD, PDGFRA, PDGFRB, PDHA1, PDHB, PDHX, PDIA2, PDIA5, PDIA6, PDK1, PDK2, PDK3, PDLIM2, PDLIM3, PDLIM4, PDLIM5, PDLIM7, PDP1, PDPK1, PDPN, PDPR
PDS5A, PDS5B, PDSS1, PDSS2, PDXDC1, PDXK, PDXP, PDZD11, PDZD2, PDZD4, PDZD7, PDZD9, PDZK1, PDZK1P1, PDZRN3, PDZRN4, PEA15, PECAM1, PECR, PEDS1, PEG3, PELI3, PEMT, PEPD, PER1, PER2, PER3, PERM1, PES1, PEX1, PEX10, PEX11A, PEX11B, PEX11G, PEX14, PEX16, PEX19, PEX26, PEX5, PEX5L, PEX6, PEX7, PFDN5, PFKFB1, PFKFB2, PFKFB3, PFKFB4, PFKL, PFKM, PFKP
PFN2, PGAM5, PGAP1, PGAP2, PGAP3, PGBD2, PGBD3, PGBD5, PGC, PGD, PGF, PGGHG, PGGT1B, PGK1, PGLYRP2, PGLYRP4, PGM1, PGM2, PGM3, PGM5, PGPEP1, PGPEP1L, PGR, PGRMC1, PGRMC2, PGS1, PHACTR1, PHACTR2, PHACTR3, PHACTR4, PHAF1, PHB1, PHB2, PHC2, PHC3, PHETA1, PHF1, PHF10, PHF11, PHF12, PHF14, PHF19, PHF20, PHF20L1, PHF21A, PHF21B, PHF23, PHF3, PHF6, PHF7
PHF8, PHKA1, PHKB, PHKG1, PHKG2, PHLDB1, PHLDB2, PHLDB3, PHLPP1, PHLPP2, PHOSPHO1, PHPT1, PHRF1, PHTF1, PHTF2, PHYH, PHYHD1, PHYHIPL, PHYKPL, PI16, PI4KA, PI4KAP2, PI4KB, PIANP, PIAS1, PIAS2, PIBF1, PICALM, PICK1, PID1, PIDD1, PIERCE1, PIEZO2, PIF1, PIGA, PIGF, PIGG, PIGK, PIGL, PIGO, PIGP, PIGQ, PIGS, PIGT, PIGU, PIGX, PIH1D1, PIH1D2, PIK3AP1, PIK3C2A
PIK3C2G, PIK3CD, PIK3IP1, PIK3R1, PIK3R3, PIK3R5, PIKFYVE, PILRA, PILRB, PIMREG, PINK1, PINLYP, PINX1, PIP4K2A, PIP4K2B, PIP4K2C, PIP4P1, PIP5K1A, PIP5K1B, PIP5K1C, PIP5KL1, PISD, PITHD1, PITPNB, PITPNC1, PITPNM1, PITPNM2, PITPNM3, PITRM1, PITX2, PIWIL1, PIWIL2, PIWIL4, PJA1, PJA2, PKD1, PKD1L1, PKD1L2, PKD2, PKD2L1, PKD2L2, PKHD1, PKIB, PKLR, PKM, PKMYT1, PKN1, PKN2, PKNOX1, PKNOX2
PKP1, PKP2, PKP4, PLA1A, PLA2G12B, PLA2G15, PLA2G2D, PLA2G2F, PLA2G4B, PLA2G4C, PLA2G4D, PLA2G4E, PLA2G4F, PLA2G6, PLA2R1, PLAAT1, PLAAT4, PLAAT5, PLAG1, PLAGL1, PLAT, PLAU, PLAUR, PLB1, PLBD2, PLCB1, PLCB2, PLCB3, PLCB4, PLCD1, PLCD4, PLCE1, PLCG1, PLCH1, PLCH2, PLCL1, PLCL2, PLCXD2, PLCZ1, PLD1, PLD2, PLD5, PLEC, PLEKHA1, PLEKHA4, PLEKHA5, PLEKHA7, PLEKHA8, PLEKHB1, PLEKHB2
PLEKHG2, PLEKHG3, PLEKHG4, PLEKHG5, PLEKHG6, PLEKHG7, PLEKHH1, PLEKHH2, PLEKHH3, PLEKHM2, PLEKHM3, PLEKHN1, PLEKHO1, PLEKHO2, PLEKHS1, PLIN3, PLK4, PLK5, PLOD1, PLOD2, PLP1, PLP2, PLPP1, PLPP2, PLPP4, PLPP5, PLPPR2, PLPPR3, PLPPR4, PLPPR5, PLRG1, PLS3, PLSCR1, PLSCR2, PLSCR4, PLSCR5, PLTP, PLXDC1, PLXDC2, PLXNA2, PLXNA4, PLXNB1, PLXNB3, PLXND1, PM20D1, PMAIP1, PMEL, PMEPA1, PMF1, PMFBP1
PML, PMM2, PMPCA, PMS1, PMS2, PMS2P1, PMS2P3, PNCK, PNISR, PNKD, PNKP, PNLDC1, PNLIPRP1, PNMA3, PNMA8A, PNMA8B, PNOC, PNPLA1, PNPLA2, PNPLA3, PNPLA4, PNPLA5, PNPLA6, PNPLA7, PNPLA8, PNPO, PNRC1, PNRC2, POC1A, POC1B, POC5, PODN, PODNL1, PODXL, PODXL2, POF1B, POFUT1, POFUT2, POGLUT3, POGZ, POLA2, POLD3, POLD4, POLDIP3, POLE2, POLH, POLK, POLL, POLM, POLN
POLQ, POLR1B, POLR1C, POLR1D, POLR1E, POLR1G, POLR2A, POLR2H, POLR2J2, POLR2M, POLR3B, POLR3E, POLR3H, POM121, POM121C, POMGNT1, POMT1, POMT2, POMZP3, PON2, POP5, POPDC2, PORCN, POSTN, POT1, POTEA, POTEB3, POTEE, POTEG, POTEH, POU1F1, POU2AF3, POU2F1, POU2F2, POU2F3, POU4F1, POU4F2, POU5F1, POU6F2, PP2D1, PPA2, PPAN, PPARA, PPARD, PPARG, PPARGC1A, PPARGC1B, PPCDC, PPCS, PPDPF
PPDPFL, PPEF1, PPEF2, PPFIA1, PPFIA2, PPFIA3, PPFIA4, PPFIBP1, PPFIBP2, PPHLN1, PPIA, PPIE, PPIF, PPIG, PPIH, PPIL2, PPIL3, PPIL6, PPIP5K1, PPIP5K2, PPM1A, PPM1B, PPM1D, PPM1E, PPM1F, PPM1J, PPM1K, PPM1L, PPM1M, PPM1N, PPME1, PPP1CA, PPP1CC, PPP1R12A, PPP1R12B, PPP1R12C, PPP1R14A, PPP1R15A, PPP1R16B, PPP1R17, PPP1R18, PPP1R1B, PPP1R1C, PPP1R21, PPP1R37, PPP1R3A, PPP1R3F, PPP1R42, PPP1R7, PPP1R8
PPP1R9A, PPP2CA, PPP2R1B, PPP2R2A, PPP2R2B, PPP2R2C, PPP2R3A, PPP2R3B, PPP2R3C, PPP2R5A, PPP2R5B, PPP2R5C, PPP2R5D, PPP2R5E, PPP3CA, PPP3CB, PPP3CC, PPP4R1, PPP4R1L, PPP4R2, PPP4R3A, PPP4R3B, PPP4R3C, PPP4R4, PPP6C, PPP6R2, PPP6R3, PPRC1, PPT1, PPT2, PPWD1, PPY, PQBP1, PRAP1, PRC1, PRCP, PRDM1, PRDM10, PRDM11, PRDM15, PRDM16, PRDM2, PRDM5, PRDM6, PRDM7, PRDM8, PRDX2, PRDX3, PRDX5, PRELID1
PRELID2, PRELID3A, PRELID3B, PREPL, PREX1, PREX2, PRG2, PRG4, PRICKLE3, PRICKLE4, PRIM2, PRIMA1, PRIMPOL, PRKAA1, PRKAB2, PRKACA, PRKACB, PRKAG1, PRKAG2, PRKAG3, PRKAR1A, PRKAR2A, PRKCB, PRKCD, PRKCG, PRKCH, PRKCQ, PRKCSH, PRKCZ, PRKD2, PRKD3, PRKDC, PRKG1, PRKG2, PRKN, PRKRA, PRKRIP1, PRLR, PRM2, PRMT1, PRMT2, PRMT3, PRMT5, PRMT6, PRMT7, PRMT8, PRMT9, PROC, PROCA1, PRODH
PROK2, PROM1, PROM2, PRORP, PROSER1, PROSER2, PROSER3, PROX2, PROZ, PRPF18, PRPF3, PRPF31, PRPF38A, PRPF38B, PRPF39, PRPF4, PRPF40A, PRPF40B, PRPF6, PRPH, PRPS1, PRPS2, PRPSAP1, PRPSAP2, PRR12, PRR13, PRR14L, PRR16, PRR19, PRR29, PRR3, PRR36, PRR4, PRR5, PRR5L, PRR7, PRRC1, PRRC2A, PRRC2B, PRRC2C, PRRG1, PRRT1, PRRT2, PRRT3, PRRT4, PRRX1, PRSS21, PRSS23, PRSS3, PRSS36
PRSS45P, PRSS48, PRSS55, PRSS8, PRTFDC1, PRUNE1, PRUNE2, PRX, PRXL2A, PRXL2B, PRY, PSAP, PSAT1, PSD, PSD3, PSD4, PSEN1, PSEN2, PSG1, PSG11, PSG4, PSG6, PSG8, PSG9, PSIP1, PSMA1, PSMA3, PSMA4, PSMA5, PSMA6, PSMA7, PSMA8, PSMB5, PSMB7, PSMB8, PSMB9, PSMC1, PSMC2, PSMC3IP, PSMC4, PSMC5, PSMD1, PSMD10, PSMD11, PSMD12, PSMD13, PSMD2, PSMD3, PSMD4, PSMD5
PSMD6, PSMD9, PSME1, PSME3, PSME4, PSMG1, PSMG2, PSMG4, PSORS1C1, PSPC1, PSRC1, PSTK, PSTPIP1, PSTPIP2, PTBP1, PTBP2, PTBP3, PTCD2, PTCD3, PTCH1, PTCH2, PTCHD1, PTCHD3, PTCHD4, PTCRA, PTDSS1, PTEN, PTER, PTGDR, PTGER3, PTGES3, PTGES3L, PTGFR, PTGR1, PTGR2, PTGR3, PTGS1, PTHLH, PTK2, PTK2B, PTK6, PTK7, PTMA, PTOV1, PTP4A2, PTP4A3, PTPA, PTPDC1, PTPMT1, PTPN11
PTPN12, PTPN13, PTPN18, PTPN2, PTPN20, PTPN22, PTPN3, PTPN5, PTPN6, PTPN7, PTPRA, PTPRB, PTPRC, PTPRD, PTPRF, PTPRG, PTPRH, PTPRJ, PTPRK, PTPRM, PTPRN, PTPRN2, PTPRO, PTPRR, PTPRS, PTPRT, PTPRU, PTPRZ1, PTTG2, PTX4, PUDP, PUF60, PUM1, PUM2, PURG, PUS1, PUS7, PUS7L, PUSL1, PVR, PWP1, PWWP2A, PWWP2B, PWWP3A, PXDN, PXDNL, PXK, PXMP4, PXN, PXYLP1

Category: Alternative splicing (part 2 of 3)